# cis-Citral <=> Geranial
KEGG reaction R08099

## Equation
cis-Citral <=> Geranial

## Compounds
* Geranial (C01499, C10H16O)
* cis-Citral (C09847, C10H16O)

## Substrate-product pairs
* Geranial / cis-Citral (RC01877)

## Pathways
* Pinene, camphor and geraniol degradation (map00907)
* Microbial metabolism in diverse environments (map01120)
